NDRG3 lowers the metastatic potential in prostate cancer as a feedback controller of hypoxia-inducible factors
NDRG3 lowers the metastatic potential in prostate cancer as a feedback controller of hypoxia-inducible factors. Ga Young Lee, et al. Exp Mol Med. 2018 May;50(5):61. PMC5951909, Fig. 8

OH hydroxylation, P phosphorylation, Lac lactate

Possible Homo sapiens genes, matched automatically to the figure's text: VHL, NDRG3, ARNT
